GAPDHS (glyceraldehyde-3-phosphate dehydrogenase, spermatogenic)
Signalling relations curated in SPIKE. Organism: Homo sapiens.

Interacts with: NTHL1 (Y2H) [PMID 17145710, 17353931]